One subsystem of Curated model of A. baumannii ATCC 19606 (BioModels MODEL2406250008), a genome-scale metabolic model of Acinetobacter baumannii ATCC 19606 = CIP 70.34 = JCM 6841: 13 reactions and 14 genes.

1. L-threonine ammonia-lyase (2-oxobutanoate-forming), EC 4.3.1.19
   L-Threonine => 2-Oxobutanoate + Ammonia  (cytoplasm)
   Genes: PROKKA_02158 or PROKKA_01802 or PROKKA_02716

2. (S)-2-Aceto-2-hydroxybutanoate pyruvate-lyase (carboxylating), EC 2.2.1.6
   2-Oxobutanoate + 2-(alpha-Hydroxyethyl)thiamine diphosphate => (S)-2-Aceto-2-hydroxybutanoate + Thiamin diphosphate  (cytoplasm)
   Genes: PROKKA_00220 or (PROKKA_00595 and PROKKA_00596)

3. ketol-acid reductoisomerase, EC 1.1.1.86
   (S)-2-Aceto-2-hydroxybutanoate + NADPH => NADP+ + (R)-2,3-Dihydroxy-3-methylpentanoate  (cytoplasm)
   Genes: PROKKA_00594

4. (R)-2,3-Dihydroxy-3-methylpentanoate hydro-lyase, EC 4.2.1.9
   (R)-2,3-Dihydroxy-3-methylpentanoate => (S)-3-Methyl-2-oxopentanoic acid + H2O  (cytoplasm)
   Genes: PROKKA_02791 or PROKKA_01352 or PROKKA_02834

5. L-Isoleucine:2-oxoglutarate aminotransferase, EC 2.6.1.42
   L-Isoleucine + 2-Oxoglutarate <=> (S)-3-Methyl-2-oxopentanoic acid + L-Glutamate  (cytoplasm)
   Genes: PROKKA_01760

6. L-Leucine:2-oxoglutarate aminotransferase, EC 2.6.1.6, 2.6.1.42, 2.6.1.67
   4-Methyl-2-oxopentanoate + L-Glutamate <=> 2-Oxoglutarate + L-Leucine  (cytoplasm)
   Genes: PROKKA_01760

7. L-Valine:2-oxoglutarate aminotransferase, EC 2.6.1.6, 2.6.1.42
   3-Methyl-2-oxobutanoic acid + L-Glutamate <=> 2-Oxoglutarate + L-Valine  (cytoplasm)
   Genes: PROKKA_01760

8. L-Valine:pyruvate aminotransferase, EC 2.6.1.66
   Pyruvate + L-Valine <=> L-Alanine + 3-Methyl-2-oxobutanoic acid  (cytoplasm)
   Genes: PROKKA_03209

9. acetyl-CoA:3-methyl-2-oxobutanoate C-acetyltransferase (thioester-hydrolysing, carboxymethyl-forming), EC 2.3.3.13
   alpha-Isopropylmalate + CoA <=> Acetyl-CoA + 3-Methyl-2-oxobutanoic acid + H2O  (cytoplasm)
   Genes: PROKKA_00644

10. (2R,3S)-3-isopropylmalate:NAD+ oxidoreductase, EC 1.1.1.85
   (2R,3S)-3-Isopropylmalate + NAD+ => NADH + (2S)-2-Isopropyl-3-oxosuccinate + H+  (cytoplasm)
   Genes: PROKKA_00709

11. spontaneous, EC 1.1.1.85
   (2S)-2-Isopropyl-3-oxosuccinate => 4-Methyl-2-oxopentanoate + CO2  (cytoplasm)

12. acetohydroxy acid isomeroreductase, EC 1.1.1.86
   2-Acetolactate + NADPH => NADP+ + (R)-2,3-Dihydroxy-3-methylbutanoate  (cytoplasm)
   Genes: PROKKA_00594

13. (R)-2,3-Dihydroxy-3-methylbutanoate hydro-lyase, EC 4.2.1.9
   (R)-2,3-Dihydroxy-3-methylbutanoate => 3-Methyl-2-oxobutanoic acid + H2O  (cytoplasm)
   Genes: PROKKA_02791 or PROKKA_01352 or PROKKA_02834

Subsystem: Valine, leucine and isoleucine biosynthesis